Malonyl-CoA biosynthesis in Pseudomonas aeruginosa (strain ATCC 15692 / DSM 22644 / CIP 104116 / JCM 14847 / LMG 12228 / 1C / PRS 101 / PAO1)

Class: Lipid metabolism

Sub-pathway: malonyl-CoA from acetyl-CoA
Step 1 of 1: Acetyl-coenzyme A carboxylase carboxyl transferase subunit alpha, gene accA (PA3639), UniProt Q9HXZ2, EC 2.1.3.15
  N(6)-carboxybiotinyl-L-lysyl-[protein] + acetyl-CoA = N(6)-biotinyl-L-lysyl-[protein] + malonyl-CoA [RHEA:54728]
  Regulation: Inhibited by pyrrolidine dione antibiotic moiramide B (CPD1); in vivo the effects are not seen unless the efflux MexAB-OprM system is inactive.
  Location: Cytoplasm
  Function: Component of the acetyl coenzyme A carboxylase (ACC) complex. First, biotin carboxylase catalyzes the carboxylation of biotin on its carrier protein (BCCP) and then the CO(2) group is transferred by the carboxyltransferase to acetyl-CoA to form malonyl-CoA.
  Evidence for the pathway: by sequence model
Step 1 of 1: Biotin carboxylase, gene accC (PA4848), UniProt P37798, EC 6.3.4.14
  N(6)-biotinyl-L-lysyl-[protein] + hydrogencarbonate + ATP = N(6)-carboxybiotinyl-L-lysyl-[protein] + ADP + phosphate + H(+) [RHEA:13501]
  Cofactors: Mg(2+), Mn(2+)
  Function: This protein is a component of the acetyl coenzyme A carboxylase complex; first, biotin carboxylase catalyzes the carboxylation of the carrier protein and then the transcarboxylase transfers the carboxyl group to form malonyl-CoA.
  Evidence for the pathway: by similarity
Step 1 of 1: Acetyl-coenzyme A carboxylase carboxyl transferase subunit beta, gene accD (PA3112), UniProt Q9HZA7, EC 2.1.3.15
  N(6)-carboxybiotinyl-L-lysyl-[protein] + acetyl-CoA = N(6)-biotinyl-L-lysyl-[protein] + malonyl-CoA [RHEA:54728]
  Cofactors: Zn(2+)
  Regulation: Inhibited by pyrrolidine dione antibiotic moiramide B (CPD1); in vivo the effects are not seen unless the efflux MexAB-OprM system is inactive.
  Location: Cytoplasm
  Evidence for the pathway: by sequence model
